Mechanism of AST protects liver from AFB1-induced hepatotoxicity
The dual action of astaxanthin: activating the Nrf2 pathway and suppressing NF-κB to combat AFB1-induced liver injury in broilers. Kai Kang, et al. BMC Vet Res. 2026;22(NA). PMC12933957, F6

The mechanism of AST protects liver from AFB1-induced hepatotoxicity. AST protect liver from AFB1 through activating the Nrf2 signaling pathway mediated antioxidant response, activating the NF-κB signaling pathway mediated inflammatory reaction

Text mining of the figure suggests these Homo sapiens genes: KEAP1, TNF, GCLC, NQO1, GCLM, CAT
